Trazodone
Homo sapiens, Comparative Toxicogenomics Database, MeSH D014196

Trazodone results in increased expression of mRNA:
- BMP6, CXCL8, EREG, IL1A, IL1B, IL24, MET, PID1, PTGS2, SLC7A11, SLPI, TNFAIP6 (PMID 32816093)

Trazodone results in decreased activity of protein:
- KCNQ1, SCN5A (PMID 26187900)
- CYP1B1 (PMID 33814510)
- KCNH2 (PMID 15740727)

Trazodone binds to protein:
- HTR1A (PMID 7855217)
- HTR2C (PMID 18083778)

Interactions in context:
- Trazodone inhibits the reaction [CYP3A4 protein results in increased oxidation of and results in increased activity of Haloperidol] (PMID 12584149)
- Trazodone inhibits the reaction [CYP3A5 protein results in increased oxidation of and results in increased activity of Haloperidol] (PMID 12584149)
- Trazodone inhibits the reaction [SLC22A2 protein results in increased uptake of 4-(4-dimethylaminostyryl)-1-methylpyridinium] (PMID 21599003)

Effects on cell and tissue processes:
- Trazodone results in decreased cardiac muscle cell action potential, in Induced Pluripotent Stem Cells, Myocytes, Cardiac (PMID 26187900)
- Trazodone results in decreased regulation of blood pressure, in Cardiovascular System (PMID 7116765)
- Trazodone affects regulation of heart rate, in Cardiovascular System (PMID 6529913)
- Trazodone results in decreased regulation of heart rate, in Heart (PMID 7116765)
